MNXR133463: glucose-6-phosphate dehydrogenase (NADP(+))

Reaction: 6-phospho-D-glucono-1,5-lactone (MNXM1104491) + thio-NADPH (MNXM165178) = thio-NADP (MNXM1106942) + D-glucose 6-phosphate (MNXM1364111)
Not balanced or not checked.
EC numbers: 1.1.1.49 (glucose-6-phosphate dehydrogenase (NADP(+)))

The same reaction in each source database:
- SABIO-RK 7773: Glucose 6-phosphate + thio-NADP+ = H+ + 6-Phospho-D-glucono-1,5-lactone + thio-NADPH
